GET4 (golgi to ER traffic protein 4 homolog (S. cerevisiae))
Signalling relations curated in SPIKE. Organism: Homo sapiens.

Interacts with: UBAC2 (IP) [PMID 16169070]; EEF1G (IP) [PMID 16169070]; SNCAIP (IP) [PMID 16169070]; BAG6 (IP) [PMID 16713569]; MAGED1 (Y2H) [PMID 17145710, 17353931]; SOD2 (IP) [PMID 16169070]; TNFRSF14 (Y2H) [PMID 17145710, 17353931]; WRAP73 (Y2H) [PMID 17145710, 17353931]; PTMS (IP) [PMID 16169070]; PRKCSH (IP) [PMID 16169070]; CAPNS1 (IP) [PMID 16169070]; KIFC2 (IP) [PMID 16169070]; ATP5PD (IP) [PMID 16169070]; KAT5 (IP) [PMID 16169070]; PLK1 (IP) [PMID 16169070]; TTR (IP) [PMID 16169070]; CDKN1A (IP) [PMID 16169070]; CEP126 (Y2H) [PMID 16169070, 17145710]